Candidate Homo sapiens genes, from OCR of the figure and alias matching: KRAS, IL6, JAK1, SRC, STAT3

Caption: Figure 1. AGER, pSTAT3 and autophagy sustain bioenergetics during pancreatic cancer growth. Mutant KRAS is a master regulator of pancreatic cancer initiation and progression. AGER is expressed concurrently with progression of KRAS-promoted progression of pancreatic PanIN lesions. Autophagy is a process of degradation in which double-membrane autophagosomes sequester cytoplasmic material and fuse with lysosomes, where they are degraded and recycled to feed the tricarboxylic acid (TCA) cycle and support ATP production in mitochondria. Overexpression of AGER promotes autophagy by increasing ATG12–ATG5 conjugation and BECN1-PIK3C3 complex formation. In addition, AGER inhibits IL6 autocrine/paracrine secretion and IL6-induced phosphorylation of STAT3 at Ser727. Phosphorylation of STAT3 at this residue is important for its mitochondrial localization and enhancement of oxidative phosphorylation. There is also a positive feedback loop operative between autophagy and activation of mitochondrial pSTAT3. Thus the AGER-IL6-pSTAT3 autophagic pathway enhances bioenergetics and promotes pancreatic tumor growth.
Paper: AGER/RAGE-mediated autophagy promotes pancreatic tumorigenesis and bioenergetics through the IL6-pSTAT3 pathway. Rui Kang, et al. Autophagy. 2012 Jun 1;8(6):989-991. PMC3427269, F1
Pathway figure: AGER/RAGE-mediated autophagy promotes pancreatic tumorigenesis and bioenergetics through the IL6-pSTAT3 pathway
